Equation: beta-D-mannosyl-(1->4)-D-glucose + phosphate = alpha-D-mannose 1-phosphate + D-glucose
Left side:
- beta-D-mannosyl-(1->4)-D-glucose [β-D-Manp-(1→4)-D-Glcp]: CHEBI:64351; formula C12H22O11, charge 0; SMILES OC[C@H]1O[C@@H](O[C@H]2[C@H](O)[C@@H](O)C(O)O[C@@H]2CO)[C@@H](O)[C@@H](O)[C@@H]1O
- phosphate [hydrogenphosphate]: CHEBI:43474; formula HO4P, charge -2; SMILES O=P([O-])([O-])O
Right side:
- alpha-D-mannose 1-phosphate [α-D-mannose 1-phosphate(2−)]: CHEBI:58409; formula C6H11O9P, charge -2; SMILES O=P([O-])([O-])O[C@H]1O[C@H](CO)[C@@H](O)[C@H](O)[C@@H]1O
- D-glucose [D-glucopyranose]: CHEBI:4167; formula C6H12O6, charge 0; SMILES OC[C@H]1OC(O)[C@H](O)[C@@H](O)[C@@H]1O
Reaction SMILES (left to right): OC[C@H]1O[C@@H](O[C@H]2[C@H](O)[C@@H](O)C(O)O[C@@H]2CO)[C@@H](O)[C@@H](O)[C@@H]1O.O=P([O-])([O-])O>>O=P([O-])([O-])O[C@H]1O[C@H](CO)[C@@H](O)[C@H](O)[C@@H]1O.OC[C@H]1OC(O)[C@H](O)[C@@H](O)[C@@H]1O
Status: approved, chemically balanced.

Enzymes curated in Swiss-Prot (2 proteins, 2 organisms):
- Bacteroides fragilis (strain ATCC 25285 / DSM 2151 / CCUG 4856 / JCM 11019 / LMG 10263 / NCTC 9343 / Onslow / VPI 2553 / EN-2): BF0772 (Q5LH68; experimental; PMID:21539815)
- Hominimerdicola alba (strain ATCC 27210 / DSM 20455 / JCM 14654 / NCDO 2250 / 7) (Ruminococcus albus): Rumal_0852 (E6UIS7; experimental; PMID:23093406)

Literature: PMID:21539815

Enzyme classification: EC 2.4.1.281, 4-O-beta-D-mannosyl-D-glucose phosphorylase
Cross-references: KEGG R09943; MetaCyc RXN-12977
Rhea entry RHEA:32531.
